A human signalling or metabolic network element (an asterisk marks a variant)

Definition:
Very-long-chain-acyl-CoA(n) -- ACOX1/3 >> HSD17B4*

Steps:
(1) Very-long-chain-acyl-CoA(n) (Very-long-chain acyl-CoA) is processed by ACOX1/3 (ACOX1, ACOX3).
(2) The mutant HSD17B4* fails to act on the product of ACOX1/3.

Variants:
  3295v1 (HSD17B4*)  HSD17B4 deficiency

Metabolites:
  Very-long-chain acyl-CoA (C20876)

Genes:
  ACOX1; acyl-CoA oxidase 1 (GeneID 51)
  ACOX3; acyl-CoA oxidase 3, pristanoyl (GeneID 8310)
  HSD17B4; hydroxysteroid 17-beta dehydrogenase 4 (GeneID 3295)

This network is HSD17B4 deficiency in beta-oxidation.
KEGG network element N00777, Homo sapiens
Type: Variant

Network maps:
  beta-Oxidation in peroxisome (nt06021)

Diseases:
  Peroxisomal beta-oxidation enzyme deficiency (H00407)
  D-bifunctional protein deficiency (H02098)

References:
  van Grunsven EG et al. Peroxisomal D-hydroxyacyl-CoA dehydrogenase deficiency: resolution of the enzyme defect and its molecular basis in bifunctional protein deficiency. Proc Natl Acad Sci U S A 95:2128-33 (1998) PMID:9482850
